# The Bacterial Envelope Biogenesis (BEB) Family (TC 9.B.357)

Transporter Classification Database family. Class 9: Incompletely Characterized Transport Systems; subclass 9.B: Putative transport proteins.

The Bacterial Envelope Biogenesis (BEB) Family The bacterial cytoplasmic membrane is a principal site of protein translocation, lipid and peptidoglycan biogenesis, signal transduction, transporters and energy generating components of the respiratory chain. 25-30% of bacterial proteomes consist of membrane proteins. Mychack et al. 2019 showed that YciB (IspZ) and DcrB (YhhR), two small cytoplasmic membrane proteins, play an essential synergistic role in maintaining cell envelope integrity of E. coli. Lack of both YciB and DcrB results in pleiotropic cell defects including increased levels of lipopolysaccharide, membrane vesiculation, and dynamic shrinking and extension of the cytoplasmic membrane accompanied by lysis and cell death. The stalling of an abundant outer membrane lipoprotein, Lpp, at the periplasmic face of the inner membrane leads to lethal inner membrane-peptidoglycan linkages. Additionally, the periplasmic chaperone Skp contributes to yciB dcrB mutant cell death possibly by mistargeting stalled porins into the inner membrane. Consistent with the idea of a compromised envelope in the yciB dcrB mutant, multiple envelope stress response systems are induced, with Cpx signal transduction being required for growth. These results suggest a fundamental role for YciB and DcrB in cell envelope biogenesis.